C1orf116 (chromosome 1 open reading frame 116)
Signalling relations curated in SPIKE. Organism: Homo sapiens.

- Upstream: AR activates (+) C1orf116 by transcription regulation [Steketee 2004, PMID 15525603]
- Interacts with: HOMER1 (Y2H) [PMID 17145710, 19447967]